six1b expression, increased
Key event 1904, AOP-Wiki

Level of organisation: Molecular
Upstream events: foxi1 expression, increased
Downstream events: eya1 expression, inhibited

Part of:
- GSK3beta inactivation leading to increased mortality via defects in developing inner ear (AOP 410, as key event)

How it works:
Six1b is predicted to have DNA-binding transcription factor activity, RNA polymerase II-specific and RNA polymerase II cis-regulatory region sequence-specific DNA binding activity. Involved in several processes, including muscle organ development; nervous system development; and regulation of skeletal muscle cell proliferation. Human ortholog(s) of this gene implicated in autosomal dominant nonsyndromic deafness; branchiootorenal syndrome; and nephroblastoma. Orthologous to human SIX1 (SIX homeobox 1) (ZFIN Gene: Six1b, n.d.).
Six1b is a Member of the Pax–Six1b–Eya–Dach ( paired box–sine oculis homeobox–eyes absent– dachshund) gene regulatory network, involved in the development of numerous organs and tissues (Bessarab et al., 2004; Bricaud et al., 2006). It has been proposed to play an important role in inner ear development (Baker & Bronner-Fraser, 2001; Whitfield et al., 2002). Six1b expression appears to be regulated by pax2b and also by foxi1 (forkhead box I1) as expected for an early inducer of the otic placode (Bricaud et al., 2006).
Six1b promotes hair cell fate and, conversely, inhibits neuronal fate by differentially affecting cell proliferation and cell death in these lineages. Gain/loss-of-function experiment results indicate that, when six1 is overexpressed, not only are fewer neural progenitors formed but many of these progenitors do not go on to differentiate into neurons (Bricaud et al., 2006).

How it is measured or detected:
Inhibition of expression can be measured with reverse transcription polymerase chain reaction (RT-PCR). This technique is primarily used to measure the amount of specific RNA which is achieved by monitoring the amplification reaction using fluorescence, a technique called real-time PCR or quantitative PCR (qPCR) (Wong & Medrano, 2005). Combined RT-PCR and qPCR are routinely used for analysis of gene expression.

Taxonomic applicability:
Evidence was provided for vertebrates ((Brodbeck & Englert, 2004; Heanue et al., 1999; Li et al., 2003; Wawersik & Maas, 2000) and Drosophila (Bui et al., 2000).

References:
Baker, C. V. H., & Bronner-Fraser, M. (2001). Vertebrate cranial placodes. I. Embryonic induction. Developmental Biology, 232(1), 1–61. https://doi.org/10.1006/dbio.2001.0156
Bessarab, D. A., Chong, S., & Korzh, V. (2004). Expression of Zebrafish six1 During Sensory Organ Development and Myogenesis. June, 781–786. https://doi.org/10.1002/dvdy.20093
Bricaud, O., Leslie, A. C., & Gonda, S. (2006). Development/Plasticity/Repair The Transcription Factor six1 Inhibits Neuronal and Promotes Hair Cell Fate in the Developing Zebrafish (Danio rerio) Inner Ear. Journal of Neuroscience, 26(41), 10438–10451. https://doi.org/10.1523/JNEUROSCI.1025-06.2006
Brodbeck, S., & Englert, C. (2004). Genetic determination of nephrogenesis: The Pax/Eya/Six gene network. Pediatric Nephrology, 19(3), 249–255. https://doi.org/10.1007/s00467-003-1374-z
Heanue, T. A., Reshef, R., Davis, R. J., Mardon, G., Oliver, G., Tomarev, S., Lassar, A. B., & Tabin, C. J. (1999). Synergistic regulation of vertebrate muscle development by Dach2, Eya2, and Six1, homologs of genes required for Drosophila eye formation. www.genesdev.org
Li, X., Oghi, K. A., Zhang, J., Krones, A., Bush, K. T., Glass, C. K., Nigam, S. K., Aggarwal, A. K., Maas, R., Rose, D. W., & Rosenfeld, M. G. (2003). Eya protein phosphatase activity regulates Six1-Dach-Eya transcriptional effects in mammalian organogenesis. Nature, 426(6964), 247–254. https://doi.org/10.1038/nature02083
Wawersik, S., & Maas, R. L. (2000). Vertebrate eye development as modeled in Drosophila. In Human Molecular Genetics (Vol. 9, Issue 6). http://hgu.mrc.ac.uk/Softdata/PAX6/
Whitfield, T. T., Riley, B. B., Chiang, M. Y., & Phillips, B. (2002). Development of the zebrafish inner ear. Developmental Dynamics, 223(4), 427–458. https://doi.org/10.1002/dvdy.10073
Wong, M. L., & Medrano, J. F. (2005). Real-time PCR for mRNA quantitation. 39(1), 75–85. https://doi.org/10.2144/05391RV01
ZFIN Gene: six1b. (n.d.). Retrieved April 12, 2021, from https://zfin.org/ZDB-GENE-040426-230